The Intimin/Invasin (Int/Inv) or Autotransporter-3 (AT-3) Family (TC 1.B.54)
============================================================

Transporter Classification Database family. Class 1: Channels/Pores; subclass 1.B: β-Barrel Porins. Superfamily: Outer Membrane Pore-forming Protein I (OMPP-I) Superfamily. 14 transport systems.

1.B.54.1.1  γ-Intimin (Eae protein) (934 aas; Wentzel et al., 2001)
  Example: Eae protein of E. coli O157:H7 (P43261) [γ-Proteobacteria]
  Substrates: protein polypeptide chain
  Protein: eae (P43261) - Intimin - Escherichia coli O157:H7 - 1 TMS - Cell outer membrane / Single-pass membrane protein
  Structures: 2ZQK, 2ZWK, 4E1S, 3NCW, 3NCX, 5G26
  PMIDs: 1552854, 1577255, 9673266, 10331248, 11206551, 11258796, 8566710, 8005211
  Pfam: PF02369, PF02368, PF07979, PF01476

1.B.54.1.2  Invasin 985aas (Gal-Mor et al., 2008) (crystal structure of the c-terminal passenger domain has been solved; Hamburger et al., 1999)
  Example: Invasin of Yersinia pseudotuberculosis (P11922) [γ-Proteobacteria]
  Substrates: protein polypeptide chain
  Protein: YPTB1668 (P11922) - Invasin - Yersinia pseudotuberculosis serotype I (strain IP32953) - 1 TMS - Cell surface
  Structures: 1CWV, 4E1T
  PMIDs: 3304658, 15358858, 1693333, 10514372
  Pfam: PF02369, PF07979

1.B.54.1.3  Putative chlamydial invasin (1305aas)
  Example: Putative Invasin of Chlamydia suis (Q4FED0) [Chlamydia]
  Substrates: protein polypeptide chain
  Protein: Q4FED0 - Putative invasin-like-protein - Chlamydia suis - Membrane / Multi-pass membrane protein
  PMIDs: 17158668
  Pfam: PF02369, PF05345

1.B.54.1.4  Putative α-proteobacterial invasin (291aa)
  Example: Putative invasin of Candidatus Pelagibacter ubique (Q4FMH8) [α-Proteobacteria]
  Substrates: protein polypeptide chain
  Protein: Q4FMH8 - Putative uncharacterized protein - Pelagibacter ubique - 1 TMS - Membrane / Multi-pass membrane protein
  PMIDs: 16109880

1.B.54.1.5  Putative β-proteobacterial Invasin (1937aas)
  Example: Putative Invasin of Bordetella parapertusis (Q7W286) [β-Proteobacteria]
  Substrates: protein polypeptide chain
  Protein: Q7W286 - Putative adhesin - Bordetella parapertussis - Membrane / Multi-pass membrane protein
  PMIDs: 12910271

1.B.54.1.6  Putative Invasin/Adhesin (β-domain begins at ~residue 200) (1459aas)
  Example: Invasin of Campylobacter lari (Q4HIR3) [%u03B5-Proteobacteria]
  Substrates: protein polypeptide chain
  Protein: B9KGJ3 - Putative adhesin/invasin - Campylobacter lari (strain RM2100 / D67 / ATCC BAA-1060) - 1 TMS
  PMIDs: 18713059

1.B.54.1.7  Putative cyanobacterial Intimin (372aas)
  Example: Putative Intimin of Prochlorococcus marinus (Q31A57) [Cyanobacteria]
  Substrates: protein polypeptide chain
  Protein: Q31A57 - Adhesin-like protein - Prochlorococcus marinus (strain MIT 9312) - 1 TMS - Cell outer membrane / Multi-pass membrane protein

1.B.54.1.8  The ZirS/T (ZirS (276 aas)) is the putative exoprotein passenger domain, but it shows no sequence similarity to passenger domains of other Int/Inv family members. ZirT (660 aas) is the outer membrane β-barrel postulated transporter (Gal-Mor et al., 2008).
  Example: ZirST of Salmonella enterica ZirS β-barrel domain protein (Q8ZP79) ZirT (Q8ZP78) [γ-Proteobacteria]
  Substrates: protein polypeptide chain
  Proteins: Q8ZP79 - Putative outer membrane or exported protein - Salmonella typhimurium - 1 TMS; Q8ZP78 - Invasin-like protein; intimin - Salmonella typhimurium
  Structures: 2LV4
  PMIDs: 11677609

1.B.54.1.9  Putative outer membrane porin of 464 aas, YchO.
  Example: YchO of E. coli
  Substrates: molecule
  Protein: ychO (P39165) - Uncharacterized protein YchO - Escherichia coli (strain K12) - 1 TMS - Periplasm

1.B.54.1.10  "Inverse" autotransporter (IAT) of 2,358 aas, YeeJ. Functions in adhesion and biofilm formation. It contains a LysM domain that interacts with peptidoglycan and thus assists in localization to the outer membrane. Polynucleotide Phosphorylase PNPase is a repressor of yeeJ transcription (Martinez-Gil et al. 2017).
  Example: YeeJ of E. coli
  Protein: yeeJ (P76347) - Inverse autotransporter adhesin YeeJ - Escherichia coli (strain K12) - 1 TMS

1.B.54.2.1  Putative chlorobial Intimin (302aas)
  Example: Putative intimin of Pelodictyon luteolum (Q3B5D9) [Chlorobi]
  Substrates: protein polypeptide chain
  Protein: Q3B5D9 - Putative uncharacterized protein - Pelodictyon luteolum (strain DSM 273) - 1 TMS - Cell outer membrane / Multi-pass membrane protein

1.B.54.2.2  Inverse autotransporter beta domain-containing protein of 1012 aas with 1 N-terminal TMS plus possible additional TMSs near the C-terminus.
  Example: Putative porin of Oceanospirillaceae bacterium
  Protein: MDC1227637.1 - inverse autotransporter beta domain-containing protein - Oceanospirillaceae bacterium - 1 TMS

1.B.54.3.1  Hypothetical Protein (436aas)
  Example: Hypothetical protein of Synechococcus sp RCC307 (A5GRI1) [Cyanobacteria]
  Protein: A5GRI1 - Uncharacterized conserved secreted protein - Synechococcus sp. (strain RCC307) - Cell outer membrane / Multi-pass membrane protein

1.B.54.3.2  Hypothetical Protein (428aas)
  Example: Hypothetical protein of Synechococcus sp RCC307 (A5GWU2) [Cyanobacteria]
  Protein: A5GWU2 - Uncharacterized conserved secreted protein - Synechococcus sp. (strain RCC307) - Cell outer membrane / Multi-pass membrane protein